# Mutation-inactivated PRKN to Parkin-mediated ubiquitination
KEGG network element N01026, Homo sapiens
Type: Variant

Definition
UBCH7/8 // PRKN* // SYPH1

Steps
1) UBCH7/8 (UBE2L3, UBE2L6) has lost its interaction with PRKN*.
2) PRKN* has lost its interaction with SYPH1 (SNCAIP).

Variants
5071v1 (PRKN*)  PRKN mutation

Genes
UBE2L3; ubiquitin conjugating enzyme E2 L3 (GeneID 7332)
UBE2L6; ubiquitin conjugating enzyme E2 L6 (GeneID 9246)
PRKN; parkin RBR E3 ubiquitin protein ligase (GeneID 5071)
SNCAIP; synuclein alpha interacting protein (GeneID 9627)

Network maps
Parkinson disease (nt06463)
Pathways of neurodegeneration (nt06466)

Pathways
Parkinson disease (hsa05012)

Diseases
Parkinson disease (H00057)

References
Chung KK et al. Parkin ubiquitinates the alpha-synuclein-interacting protein, synphilin-1: implications for Lewy-body formation in Parkinson disease. Nat Med 7:1144-50 (2001) doi:10.1038/nm1001-1144
Dev KK et al. Part I: parkin-associated proteins and Parkinson's disease. Neuropharmacology 45:1-13 (2003) doi:10.1016/s0028-3908(02)00337-4
